Category: ABC transporter superfamily, ABCD
Organism: Homo sapiens
Source: UniProt family, family

Members (4):
- ABCD1, ABCD2, ABCD3, ABCD4